Tetrahydrofolate interconversion in Rickettsia rickettsii (strain Iowa)

Class: One-carbon metabolism

Member: Bifunctional protein FolD, gene folD (RrIowa_0761), UniProt B0BXN7, EC 1.5.1.5, 3.5.4.9
  (6R)-5,10-methylene-5,6,7,8-tetrahydrofolate + NADP(+) = (6R)-5,10-methenyltetrahydrofolate + NADPH [RHEA:22812]
  (6R)-5,10-methenyltetrahydrofolate + H2O = (6R)-10-formyltetrahydrofolate + H(+) [RHEA:23700]
  Function: Catalyzes the oxidation of 5,10-methylenetetrahydrofolate to 5,10-methenyltetrahydrofolate and then the hydrolysis of 5,10-methenyltetrahydrofolate to 10-formyltetrahydrofolate.
  Evidence for the pathway: by sequence model
Member: Serine hydroxymethyltransferase, gene glyA (RrIowa_1353), UniProt B0BV27, EC 2.1.2.1
  (6R)-5,10-methylene-5,6,7,8-tetrahydrofolate + glycine + H2O = (6S)-5,6,7,8-tetrahydrofolate + L-serine [RHEA:15481]
  Cofactors: pyridoxal 5'-phosphate
  Location: Cytoplasm
  Evidence for the pathway: by sequence model
